D-Glycerate 2-phosphate = D-Glycerate 3-phosphate ( Glycolysis and Gluconeogenesis )
Source: INOH, through Pathway Commons. Organism: Homo sapiens.
Genes (3): BPGM, PGAM1, PGAM2
Small molecules (2): 2-phospho-D-glyceric acid; 3-phospho-D-glyceric acid
Pathway Commons derived these pairs by rule from the database's reactions. Any PMIDs belong to those reactions, and may not test the pair. Where INOH names a whole class, such as kinases, every member is listed, tested or not.

Relations between its molecules:
Each of 3-phospho-D-glyceric acid, 2-phospho-D-glyceric acid is consumed under control of BPGM, PGAM1, PGAM2.
3-phospho-D-glyceric acid is used to produce 2-phospho-D-glyceric acid.
2-phospho-D-glyceric acid is used to produce 3-phospho-D-glyceric acid.
Each of BPGM, PGAM1, PGAM2 controls production of 2-phospho-D-glyceric acid, 3-phospho-D-glyceric acid.